The Holin Hol44 (Hol44) Family (TC 1.E.29)

Transporter Classification Database family. Class 1: Channels/Pores; subclass 1.E: Holins. Superfamily: Holin V Superfamily. 18 transport systems.

1.E.29.1.1  p36 holin of Clostridial phage Phi C2. Functional in E. coli (Goh et al. 2007).
Example: p36 holin of phage Phi C2 [Firmicute]
Protein: A3QSC5 - Holin - Clostridium phage phiC2 - 3 TMS

1.E.29.1.2  Holin of Clostridial phage Phi CD119 (Goh et al. 2007).
Example: Holin of clostridial phage Phi CD119 [Firmicute phage]
Protein: Q24LG4 - Putative holin - Clostridium phage phiCD119 - 2 TMS

1.E.29.1.3  Putative holin of 94 aas and 3 TM
Example: Putative holin of Lactobacillus plantarum [Firmicutes]
Protein: C6VLH6 - Putative uncharacterized protein - Lactobacillus plantarum (strain JDM1) - 3 TMS

1.E.29.1.4  Putative holin of 87 aas and 3 TM
Example: Putative holin of Tetagenococcus halophilus [Firmicutes]
Protein: G4L6P2 - Putative uncharacterized protein - Tetragenococcus halophilus (strain DSM 20338 / JCM 20259 / NCIMB 9735 / NBRC 12172) - 3 TMS

1.E.29.1.5  Putative holin of 89 aas and 2 or 3 TMSs
Example: Holin of Turicibacter sanguinis
Protein: RYS64810 - RYS64810.1 holin - Turicibacter sanguinis - 2 TMS

1.E.29.1.6  
Substrates: protein polypeptide chain
Protein: YP_009841800.1

1.E.29.1.7  
Substrates: protein
Protein: BHD12061.1

1.E.29.1.14  
Substrates: protein

1.E.29.2.1  Holin, Hol44 of Oenococcus phage fOg44 (118 aas; 3 TMSs)
Example: Hol44 of phage fOg44 [Firmicute viruses]
Protein: Q9ZXH7 - Hol44 - Oenococcus phage fOg44 - 3 TMS

1.E.29.2.2  Putative holin
Example: Putative holin of Leuconostoc kimchii [Firmicutes]
Protein: D5T0T5 - Putative uncharacterized protein - Leuconostoc kimchii (strain IMSNU 11154 / KCTC 2386 / IH25) - 3 TMS

1.E.29.2.3  Holin (97aas)
Example: Holin of Leuconostoc gasicomitatum [Firmicute viruses]
Protein: D8MHA1 - Holin - Leuconostoc gasicomitatum (strain DSM 15947 / CECT 5767 / JCM 12535 / LMG 18811 / TB1-10) - 3 TMS

1.E.29.2.4  Lactobacillus phage phi g1e holin (Oki et al. 1997).
Example: Lactobacillus phage phi g1e holin [Firmicute viruses]
Protein: O03941 - Holin - Lactobacillus phage phig1e - 3 TMS

1.E.29.2.5  Putative holin of 78 aas and 3 TMSs
Example: Putative holin of Pelotomaculum thermopropionicum [Firmicutes]
Protein: A5D089 - Uncharacterized protein - Pelotomaculum thermopropionicum (strain DSM 13744 / JCM 10971 / SI) - 2 TMS

1.E.29.2.6  Putative holin of 81 aas and 3 TMSs.
Example: Holin of Sporosarcina newyorkensis [Firmicutes]
Protein: F9DMS4 - Uncharacterized protein - Sporosarcina newyorkensis 2681 - 2 TMS

1.E.29.2.7  Holin of 79 aas and 2 TMSs.
Example: Holin of Bacillus phage J5a
Protein: QOQ37200.1 - holin - Bacillus phage J5a - 2 TMS

1.E.29.3.1  Putative holin of 81 aas and 3 TMSs
Example: Putative holin of Brevibacillus laterosporus [Firmicutes]
Protein: F7TY91 - Uncharacterized protein - Brevibacillus laterosporus LMG 15441 - 3 TMS

1.E.29.3.2  Putative holin of 69 aas and 2 or 3 TMSs
Example: Holin of Paenibacillus sp.
Protein: WP_076238539 - WP_076238539.1 hypothetical protein - Paenibacillus sp. FSL H7-0331 - 2 TMS

1.E.29.3.3  Putative holin of 101 aas and 2 or 3 TMSs.
Example: Holin of Cohnella phaseoli
Protein: WP_116059751 - WP_116059751.1 hypothetical protein - Cohnella phaseoli - 2 TMS